MNXR149834: acridone synthase

Reaction: 3 malonyl-CoA (MNXM1106093) + N-methylanthraniloyl-CoA (MNXM3070) = 3 CO2 (MNXM13) + 1,3-dihydroxy-N-methylacridone (MNXM2452) + 4 CoA (MNXM727276)
Not balanced or not checked.
EC numbers: 2.3.1.159 (acridone synthase)

The same reaction in each source database:
- MetaCyc 2.3.1.159-RXN: N-methylanthraniloyl-CoA + 3 malonyl-CoA => 3 CO2 + 1,3-dihydroxy-N-methylacridone + 4 coenzyme A
- ModelSEED rxn17463 (acridone synthase; 2.3.1.159-RXN.c; malonyl-CoA:N-methylanthraniloyl-CoA malonyltransferase (cyclizing)): 3 Malonyl-CoA + N-Methylanthraniloyl-CoA = 4 CoA + 3 CO2 + 1,3-Dihydroxy-N-methylacridone
